MNXR97353: Diguanylate cyclase

Reaction: 2 GTP = 2 diphosphate + Cyclic diguanosine monophosphate
Not balanced or not checked.
Compounds:
- GTP (MNXM1103553; chebi:37565), C10H12N5O14P3, charge -4, SMILES NC1=NC2=C(N=CN2[C@@H]2O[C@H](COP(=O)([O-])OP(=O)([O-])OP(=O)([O-])[O-])[C@@H](O)[C@H]2O)C(=O)N1
- diphosphate (MNXM11; chebi:33019), HO7P2, charge -3, SMILES [H]OP(=O)([O-])OP(=O)([O-])[O-]
- Cyclic diguanosine monophosphate (MNXM148172; biggM:cdigmp)

The same reaction in each source database:
- BiGG DGUNC (Diguanylate cyclase): 2 Diphosphate + Cyclic diguanosine monophosphate = 2 GTP C10H12N5O14P3
